Organism: Homo sapiens

Regulation collected from pathway and interaction resources:
AR (Androgen receptor) regulates transcription of [this gene product] [HTRIdb; PMID 20610535]
FOXP3 (Forkhead box protein P3) regulates transcription of [this gene product] [HTRIdb; PMID 20554955]
MYC (Myc proto-oncogene protein) regulates transcription of [this gene product] [HTRIdb; PMID 18414489]

Intercellular roles and location: intracellular

Target: KIF16B
Identifier: Q96L93
Protein name: Kinesin-like protein KIF16B